SORBS3
Organism: Homo sapiens
Identifier: O60504
Protein name: Vinexin

Regulation collected from pathway and interaction resources:
- MAPK1 (Mitogen-activated protein kinase 1) activates SORBS3 [Adhesome, HPRD, PhosphoPoint, PhosphoSite, SIGNOR, Wang, dbPTM, iPTMnet, phosphoELM; PMID 15184391, 15302935, 16964243, 18187866, 18669648, 18691976, 19369195, 19413330, 19690332]
- ABL1 (Tyrosine-protein kinase ABL1) activates SORBS3 [Adhesome, DOMINO, HPRD, SPIKE, iPTMnet; PMID 16831423, 20841568]
- MAPK3 (Mitogen-activated protein kinase 3) activates SORBS3 [HPRD, PhosphoPoint, PhosphoSite, Wang; PMID 15184391, 17486060]
- Signalling regulators without a cited paper, each acts on SORBS3: CDK2 [HPRD, PhosphoSite, iPTMnet]
- FOXP3 (Forkhead box protein P3) regulates transcription of SORBS3 [HTRIdb; PMID 20554955]
- TBX20 (T-box transcription factor TBX20) represses transcription of SORBS3 [GOA; PMID 15901664]
- Phosphorylation at Ser188 by MAPK1 [PhosphoSite]; MAPK3 [PhosphoSite]
- Phosphorylation at Ser530 by MAPK1 [HPRD, PhosphoSite, SIGNOR, dbPTM, phosphoELM; PMID 15184391, 15302935, 16964243, 18187866, 18669648, 18691976, 19369195, 19413330, 19690332]
- Phosphorylation at Thr562 by CDK2 [HPRD, PhosphoSite]
- Phosphorylation at Ser563 by CDK2 [HPRD, PhosphoSite]
- Binding partners, no direction known: ADAMTSL4 [HPRD, SPIKE; PMID 16189514]; CBLB [HPRD, SPIKE; PMID 16189514]; CPNE2 [HuRI, IntAct; PMID 25416956, 32296183]; CPSF7 [HPRD, SPIKE; PMID 16189514, 17145710]; DDX17 [HPRD, SPIKE; PMID 16189514, 17145710]; DLG5 [DOMINO, HINT, HPRD, IntAct, Lit-BM-17, SPIKE; PMID 12657639, 33961781]; DMRTB1 [HPRD, SPIKE; PMID 16189514]; DVL2 [HPRD, SPIKE; PMID 16189514, 17145710]; EFS [HPRD, SPIKE; PMID 16189514, 17145710]; HNRNPK [HPRD, HuRI, IntAct, SPIKE; PMID 16189514, 25416956, 17145710]; INPPL1 [Adhesome, HPRD, Lit-BM-17, Wang; PMID 16302969]; KIAA0408 [HPRD, IntAct, SPIKE; PMID 16189514, 25416956]; KIAA1217 [HPRD, SPIKE; PMID 16189514, 17145710]; PAK2 [DOMINO, HINT, HPRD, IntAct, Lit-BM-17, SPIKE; PMID 16374509, 21516116, 25416956]; PXN [Adhesome, Wang; PMID 17082770]; RBMX [HPRD, SPIKE; PMID 16189514, 17145710]; RTKN [DOMINO, Lit-BM-17; PMID 19294487]; SH2D4A [HuRI, IntAct; PMID 25416956, 32296183]; SOCS7 [BioGRID, HINT, HPRD, HuRI, IntAct, Lit-BM-17, SPIKE; PMID 15242778, 32296183]; SOS1 [Adhesome, Wang; PMID 10585480]; SRCIN1 [Adhesome, Lit-BM-17; PMID 18662323]; TRIM23 [HuRI, InnateDB, IntAct; PMID 25416956, 32296183]; VCL [Adhesome, HuRI, Wang; PMID 16831423, 9885244]; VPS37C [HuRI, IntAct; PMID 25416956, 32296183]; WIPF2 [HuRI, IntAct; PMID 32296183]; ZBED1 [HPRD, SPIKE; PMID 16189514, 17145710]; ZBTB25 [HPRD, SPIKE; PMID 16189514, 17145710]

Intercellular roles and location: intracellular, intracellular intercellular related